Clotrimazole
Oncorhynchus mykiss, Comparative Toxicogenomics Database, MeSH D003022

Clotrimazole results in decreased activity of protein:
- CYP19A1, CYP19A2 (PMID 17081805)
- CYP1A (PMID 10190046)

Clotrimazole results in increased activity of protein:
- CYP1A (PMID 15567194)

Clotrimazole results in increased expression of mRNA:
- CYP1A (PMID 15567194)
